YtrA regulon
Blautia hansenii DSM 20583, RegPrecise 3

Biological process: Multidrug resistance; Multidrug efflux; Antibiotic resistance
Regulator family: GntR/Others
Regulator locus tag: BLAHAN_02527
Regulog: YtrA - Clostridia-3
Regulator type: Transcription factor
Size: 3 genes in 1 operons
Method: comparative genomics reconstruction; positions are relative to the first gene's start codon

Regulated operons:
Operon ytrA-ytrB-ytrD
  Site: AAGTGTACTAGGATACATAGTACACAC at -35 (score 6.4)
  ytrA (BLAHAN_02527): Transcriptional regulator, GntR family
  ytrB (BLAHAN_02526): ABC-type multidrug transport system, ATPase component
  ytrD (BLAHAN_02525): ABC-type transport system, permease component
